A KEGG ortholog group

Pathways
  Malaria (map05144)
  Toxoplasmosis (map05145)

Name of this ortholog: apical merozoite antigen 1
KEGG ortholog K13845
Symbol: AMA-1

References
  Cheng Q and Saul A. Sequence analysis of the apical membrane antigen I (AMA-1) of Plasmodium vivax. Mol Biochem Parasitol 65:183-7 (1994) PMID:7935625
